Regulator: Mitochondrial BOLA1-GLRX5 iron-sulfur cluster assembly complex
Type: complex
Organism: Homo sapiens
Identifier: SIGNOR-C637
Members: GLRX5, BOLA1

Targets:
- Mitochondrial BOLA1-GLRX5 iron-sulfur cluster assembly complex (complex) up-regulates the quantity of iron-sulfur cluster (small molecule) by chemical modification. PMID 27532772